1 reaction in ModelSEED biochemistry, ordered through shared intermediates.

1. phenol,NADPH:oxogen oxidoreductase (2-hydroxylating) (rxn00586): NADPH + O2 + H+ + Phenol => H2O + NADP + Catechol. EC 1.14.13.7

The MetaCyc pathway above is phenol degradation I (aerobic).
Classes: Phenol Degradation; Phenolic Compound Degradation; Aromatic Compound Degradation; Degradation/Utilization/Assimilation